Organism: Rattus norvegicus
Source: PhosphoSitePlus regulatory sites

Modified sites with a known effect (1):
- Y174 phosphorylation: YHLHSDSyETQNQHY | domain IPK | function: molecular association, regulation | protein binding: AMPKA2 (induced) | PMID 22203993

Protein: Ipmk (inositol polyphosphate multikinase)
Protein type: Carbohydrate Metabolism - inositol phosphate; EC 2.7.1.151; Kinase, other; Motility/polarity/chemotaxis
UniProt: Q99NI4
